metCpGs (methylated CpGs dinucleotides)
Signalling relations curated in SPIKE. Organism: Homo sapiens.
5-Methylcytosine is a methylated form of cytosine in which a methyl group is attached to carbon 5. DNA methylation involves the addition of a methyl group to the 5 position of the cytosine pyrimidine ring.

- Downstream: metCpGs inhibits (-) RNA polymerase II by mrna stability, acting on POLR2L [Tao 2010, PMID 20161795]
- Interacts with: MBD1 (CHIP) [PMID 17634428]; MBD (CHIP) [PMID 16893950]; UHRF1 (CHIP) [PMID 17673620]